Carbohydrate biosynthesis in Kluyveromyces lactis (strain ATCC 8585 / CBS 2359 / DSM 70799 / NBRC 1267 / NRRL Y-1140 / WM37) (Yeast) (Candida sphaerica)

Class: Carbohydrate biosynthesis

Member: Alpha,alpha-trehalose-phosphate synthase [UDP-forming] 56 kDa subunit, gene TPS1 (KLLA0B08822g), UniProt Q07158, EC 2.4.1.15
  D-glucose 6-phosphate + UDP-alpha-D-glucose = alpha,alpha-trehalose 6-phosphate + UDP + H(+) [RHEA:18889] PMID:8223613
  Function: Synthase catalytic subunit of the trehalose synthase complex that catalyzes the production of trehalose from glucose-6-phosphate and UDP-alpha-D-glucose in a two step process. Can function independently of the complex.
  Evidence for the pathway: curator inference
